MNXR207269: reaction in the MetaNetX namespace

Reaction: hydrogencarbonate [side 1] + S-Glutathionyl-Ethacrynic-Acid [side 1] + mono(glucosyluronic acid)bilirubin(2-) [side 2] = hydrogencarbonate [side 2] + S-Glutathionyl-Ethacrynic-Acid [side 2] + mono(glucosyluronic acid)bilirubin(2-) [side 1]
Mass and charge balanced. Transport between compartments.
Compounds:
- hydrogencarbonate (MNXM1094693; chebi:17544), CHO3, charge -1, SMILES [H]OC(=O)[O-]
- S-Glutathionyl-Ethacrynic-Acid (MNXM1372797; vmhM:HC02201), C23H25Cl2N3O9S, charge -1, SMILES C=C(CC)C(=O)C1=C(Cl)C(Cl)=C(OCC(=O)SC[C@H](N=C([O-])CCC(N)C([O])=O)C(O)=NCC(=O)O)C=C1
- mono(glucosyluronic acid)bilirubin(2-) (MNXM1560568; vmhM:bilglcur), C39H42N4O12, charge -2, SMILES C=CC1=C(C)/C(=C\C2=C(C)C(CCC(=O)[O-])=C(CC3=C(CCC(=O)O[C@@H]4O[C@H](C(=O)O)[C@@H](O)[C@H](O)[C@H]4O)C(C)=C(/C=C4\N=C([O-])C(C)=C4C=C)N3)N2)N=C1O

The same reaction in each source database:
- VMH r2256: Bicarbonate [cytosol] + mono(glucosyluronic acid)bilirubin(2-) [extracellular] + S-Glutathionyl-Ethacrynic-Acid [cytosol] => Bicarbonate [extracellular] + mono(glucosyluronic acid)bilirubin(2-) [cytosol] + S-Glutathionyl-Ethacrynic-Acid [extracellular]
